Lipoprotein-releasing system transmembrane protein LolE (lolE, b1118, UniProt P75958)

Organism: Escherichia coli K-12 MG1655
General function: lipoprotein transport
Specific function: Part of an ATP-dependent transport system LolCDE responsible for the release of lipoproteins targeted to the outer membrane from the inner membrane. Such a release is dependent of the sorting-signal (absence of an Asp at position 2 of the mature lipoprotein) and of LolA.

Gene Ontology:
Function: Gram-negative-bacterium-type cell wall; integral component of plasma membrane; lipoprotein transport; lipoprotein transporter activity; protein complex